Isopentenyl diphosphate biosynthesis via DXP pathway in Mycobacterium tuberculosis (strain ATCC 25177 / H37Ra)

Class: Isoprenoid biosynthesis

Sub-pathway: isopentenyl diphosphate from 1-deoxy-D-xylulose 5-phosphate
Step 1 of 6: 1-deoxy-D-xylulose 5-phosphate reductoisomerase, gene dxr (MRA_2895), UniProt A5U6M4, EC 1.1.1.267
  1-deoxy-D-xylulose 5-phosphate + NADPH + H(+) => 2-C-methyl-D-erythritol 4-phosphate + NADP(+) [RHEA:13717]
  Cofactors: Mg(2+), Mn(2+)
  Evidence for the pathway: by sequence model
Step 2 of 6: 2-C-methyl-D-erythritol 4-phosphate cytidylyltransferase, gene ispD (MRA_3621), UniProt A5U8Q7, EC 2.7.7.60
  2-C-methyl-D-erythritol 4-phosphate + CTP + H(+) = 4-CDP-2-C-methyl-D-erythritol + diphosphate [RHEA:13429]
  Function: Catalyzes the formation of 4-diphosphocytidyl-2-C-methyl-D-erythritol from CTP and 2-C-methyl-D-erythritol 4-phosphate (MEP).
  Evidence for the pathway: by sequence model
Step 3 of 6: 4-diphosphocytidyl-2-C-methyl-D-erythritol kinase, gene ispE (MRA_1020), UniProt A5U154, EC 2.7.1.148
  4-CDP-2-C-methyl-D-erythritol + ATP = 4-CDP-2-C-methyl-D-erythritol 2-phosphate + ADP + H(+) [RHEA:18437]
  Evidence for the pathway: by sequence model
Step 4 of 6: 2-C-methyl-D-erythritol 2,4-cyclodiphosphate synthase, gene ispF (MRA_3620), UniProt A5U8Q6, EC 4.6.1.12
  4-CDP-2-C-methyl-D-erythritol 2-phosphate = 2-C-methyl-D-erythritol 2,4-cyclic diphosphate + CMP [RHEA:23864]
  Cofactors: a divalent metal cation
  Function: Involved in the biosynthesis of isopentenyl diphosphate (IPP) and dimethylallyl diphosphate (DMAPP), two major building blocks of isoprenoid compounds. Catalyzes the conversion of 4-diphosphocytidyl-2-C-methyl-D-erythritol 2-phosphate (CDP-ME2P) to 2-C-methyl-D-erythritol 2,4-cyclodiphosphate (ME-CPP) with a corresponding release of cytidine 5-monophosphate (CMP).
  Evidence for the pathway: by sequence model
Step 5 of 6: 4-hydroxy-3-methylbut-2-en-1-yl diphosphate synthase (flavodoxin), gene ispG (MRA_2893), UniProt A5U6M2, EC 1.17.7.3
  (2E)-4-hydroxy-3-methylbut-2-enyl diphosphate + oxidized [flavodoxin] + H2O + 2 H(+) = 2-C-methyl-D-erythritol 2,4-cyclic diphosphate + reduced [flavodoxin] [RHEA:43604]
  Cofactors: [4Fe-4S] cluster
  Evidence for the pathway: by sequence model
